Gene networks for N-sensing, signaling and response in Arabidopsis thaliana
Gene networks for N-sensing, signaling and response in Arabidopsis thaliana. Elena A Vidal, et al. Wiley Interdiscip Rev Syst Biol Med. ;2(6):683-693. PMC2951390, F2

Nitrate and other N sources produced by nitrate reduction by the nitrate assimilatory pathway are able to act as signals that regulate molecular processes and pathways (purple rounded rectangles) leading to regulation of developmental processes (green rounded rectangles). The arrow heads or lines at the end of the edges indicate the direction of information or metabolic flow. 2-OG: 2-oxoglutarate; ASN1: Asparragine synthetase 1; CCA1: Circadian-clock associated 1; CKs: Cytokinins; GDH1: Glutamate dehydrogenase 1; GLN1: Glutamine synthetase 1; GOGAT: Glutamate synthase; IPT3: Isopentenyl transferase 3; NRTs : Nitrate transporters; NIA : Nitrate reductase; NiR: Nitrite reductase. See the text for more details.
